Type: synthetic organic

Targets:
H1 receptor [HRH1] (antagonist; pKi 6.0; human; PMID 26084539)
H2 receptor [HRH2] (antagonist; pKi 6.0; human; PMID 26084539)
H3 receptor [HRH3] (antagonist; pKi 6.0; human; PMID 26084539)
H4 receptor [HRH4] (antagonist, selective; pKi 7.9; human; PMID 26084539, 24495018)

Ligand: JNJ-39758979